A drug

[Properties]
Formula: C22H30N6O2
Exact mass: 410.2430
Mol weight: 410.51

[Efficacy]
Antiviral, Toll-like receptor agonist

[Targets]
TLR7

[Pathways of the targets]
Neutrophil extracellular trap formation (hsa04613)
Toll-like receptor signaling pathway (hsa04620)

This drug is Vesatolimod (USAN/INN).
KEGG drug D11003

[Classification]
Target-based classification of drugs > Signaling molecules and receptors > Pattern recognition receptors > Toll-like receptors > TLR7

[Cross-references]
CAS: 1228585-88-3
PubChem: 342581840
PDB-CCD: 9JR[PDBj]
